Organism: Homo sapiens
Source: DisGeNet, disease

Members (34):
1. AFG3L2, ANO10, ATXN1, ATXN1L, ATXN2, ATXN7, CACNA1A, CACNA1G, CCDC88C, CIC, CWF19L1, ELOVL5, FOXC1, GFI1, GRID2, GRM1, MME, NOP56, PPP2R2B, PRKCG, RBM17, RUBCN, SCYL1, SNX14, SPTBN2, STUB1, SYT14, TDP2, TGM6, TRPC3, TTBK2, UBA5, VWA3B, WWOX

Category: Spinocerebellar Ataxia Type 5